Reaction: Hydroxylamine + Ethylsuccinate <-> Ethanol + Succinylhydroxamate (SABIO-RK)

Rattus norvegicus: omega-amidase (EC 3.5.1.3). Source: Rat liver omega-amidase. Purification and properties (PMID 5114531).
  Ethylsuccinate + Hydroxylamine => Ethanol + Succinylhydroxamate; tissue liver; rate law Michaelis-Menten; pH 8, 30 °C; Vmax 6.667e-06 mol s^-1 g^-1, concentration(Hydroxylamine) 0.02 M, Km(Ethylsuccinate) 0.017 M, concentration(unknown compound) 0.04 mg/ml